Aldrin
Mus musculus, Comparative Toxicogenomics Database, MeSH D000452

Aldrin results in increased expression of mRNA:
- Aadat, Abcd3, Acbd5, Acly, Acss2, Adgrb2, Adh4, Aif1l, Aldh18a1, Als2, Arsg, Atl1, Camk1d, Ca3, Casp14, Ccn1, Ccnb1, Cd200, Cdh1, Cdh17, Cdk14, Chrna4, Cirbp, Cldn2, Cnksr3, Col15a1, Col27a1, Cox20, Cyp7b1, Ddc, Depdc7, Dhx58, Dmp1, Eepd1, Eri3, Ethe1, F7, Folr1, Foxc2, Frmd4b, Frs3, Gbp9, Gmppb, Gnb5, Gpa33, Gpam, Gpr12, Grb14, Gria3, H2-Q2, Hoxc8, Hsd17b2, Hsd3b5, Ifi47, Ihh, Ikbke, Il36a, Insc, Kcnd2, Klhl31, Lama5, Lce1g, Lgals9, Lmo1, Lonp2, Lss, Mal2, Map4, Mapk8ip2, Me1, Meis2, Slc68a1, Mpdz, Mtcl1, Mvd, Mybph, Nefl, Ngfr, Nhsl1, Niban2, Nipal4, Nts, Nudt7, Olfml2b, Or5b99, Osr2, Pcsk9, Pipox, Plch2, Pnliprp2, Prkd1, Prok1, Psat1, Psen2, Ptprf, Qpct, Raet1d, Rpl39l, Rxrg, S100a10, Sall2, Sc5d, Scin, Sdr42e1, Septin9, Serpina12, Serpina1a, Slc10a1, Slc36a2, Smim3, Snx7, Spon2, Srebf1, Syt5, Tkfc, Tsc22d1, Ttc39c, Ugdh, Ugt2b1, Ust, Vangl2, Veph1, Ypel1 (PMID 18579281)

Aldrin results in decreased expression of mRNA:
- Acap3, Acer2, Aifm2, Aldoa, Alpi, Bglap3, Bsg, Cacna1f, Csrp2, Cyp39a1, Dkk3, Fam133b, Far1, Fbxo31, Fkbp5, Fmo2, Gde1, Gfra1, Gja4, Got1, Hmox1, Hspa8, Hspb1, Id1, Il1r1, Ivns1abp, Limch1, Lpar4, Lpin1, Lrrc49, Map1lc3b, Mbnl2, Mt1, Mt4, Ndufb4, Nip7, Nrg4, Ogn, Pfkp, Pkd1l2, Plin4, Plk3, Pnpla2, Por, Ppp1r10, Ppp1r3g, Ptp4a1, Retreg1, S100a9, Saa1, Slc25a32, Slc7a2, Sorbs3, Spint1, St3gal5, Tacc2, Tcea2, Tom1l2, Trak2, Tril, Usp2, Vamp1, Vcam1, Zfp871, Zhx3 (PMID 18579281)
